Olfr313 (MGI:MGI:3030147)
GO-CAM causal activity model. Organism: Mus musculus.

Annotated activities:
- Or5af2 acts causally upstream of or within G protein-coupled receptor signaling pathway [sequence alignment: PMID 14611657]
- Or5af2 acts causally upstream of or within sensory perception of smell [sequence alignment: PMID 14611657]
- Or5af2 has olfactory receptor activity [sequence alignment: PMID 14611657]
Other statements:
- Or5af2 (located in membrane) [sequence alignment: PMID 14611657]